Pathway figure: Reprogramming of Plant Central Metabolism in Response to Abiotic Stresses: A Metabolomics View
Paper: Reprogramming of Plant Central Metabolism in Response to Abiotic Stresses: A Metabolomics View. Yuan Xu, et al. Int J Mol Sci. 2022 May;23(10):5716. PMC9143615, F3

Caption: Summary scheme showing the significantly changed central metabolites under cold, drought, flooding, heat, and salinity stress. The letter below each metabolite indicates that the metabolite is significantly changed under the specific stress. Depicted data are extracted from published studies shown in . Abbreviations: 2PG: 2-phosphoglycolate; 3PGA: 3-phosphoglyceric acid; 6PG: 6-Phosphogluconate; ADP Glucose: adenosine diphosphate glucose; AMP: Adenosine monophosphate; CBC: the Calvin–Benson–Bassham cycle; F6P: fructose-6-phosphate; G1P: glucose-1-phosphate; G6P: glucose-6-phosphate; GABA: gamma-aminobutyric acid; Gly3P: Glycerol 3-phosphate; GSH: reduced glutathione; OPPP: the oxidative pentose phosphate pathway; PEP: phosphoenolpyruvate; R5P: ribose-5-phosphate; RUBP: ribulose-1,5-bisophosphate; TCA: the tricarboxylic acid cycle; UDP Glucose: uridine diphosphate glucose.
